A drug group

[Class]
* Anti-inflammatory
* DG01504  Nonsteroidal anti-inflammatory drug (NSAID)
* DG01909  Anti-inflammatory drug, salicylic acid derivatives

The drug group described above: Olsalazine
KEGG drug group DG00099

[Members]
* D08295  Olsalazine (INN)
* D00727  Olsalazine sodium (USAN)  <US>

[Comment]
* ATC code: A07EC03
